reproterol
Homo sapiens, Comparative Toxicogenomics Database, MeSH C014792

Reproterol results in increased activity of protein:
- ADRB2 (PMID 34601065)

Effects on cell and tissue processes:
- [reproterol results in increased activity of ADRB2 protein] which results in increased positive regulation of CREB transcription factor activity, in HEK293 Cells (PMID 34601065)
